Caption: The beneficial actions of estrogen receptor α (ERα) activation on atheroma, hypertension, neointimal hyperplasia, and arterial remodeling all rely on nuclear ERα, whereas ERα membrane‐initiated signaling is restricted to the rapid endothelial actions. E2 indicates 17β‐estradiol; E4, estetrol; EDC, estrogen‐dendrimer conjugate; and PaPE, pathway preferential estrogen.
Paper: Predominant Role of Nuclear Versus Membrane Estrogen Receptor α in Arterial Protection: Implications for Estrogen Receptor α Modulation in Cardiovascular Prevention/Safety. Emmanuel Guivarc'h, et al. J Am Heart Assoc. 2018 Jul 3;7(13):e008950. PMC6064913, F8
Pathway figure: The beneficial actions of estrogen receptor A (ERA) activation on atheroma, hypertension, neointimal hyperplasia, and arterial remodeling all rely on nuclear ERA, whereas ERA membrane‐initiated signaling is restricted to the rapid endothelial actions
